A KEGG ortholog group

Functional classification:
  KEGG Orthology (KO) > Brite Hierarchies > Protein families: genetic information processing > Transfer RNA biogenesis
  Enzymes > 2. Transferases > 2.1  Transferring one-carbon groups > 2.1.1  Methyltransferases > 2.1.1.213  this ortholog
  Transfer RNA biogenesis > Prokaryotic type > tRNA modification factors > Methyltransferases

The ortholog described above: tRNA (guanine10-N2)-dimethyltransferase
KEGG ortholog K07446
Symbol: trm-G10
EC: 2.1.1.213

Cross-references:
  COG: COG1041
  GO: 0004809

References:
  Armengaud J et al. N2-methylation of guanosine at position 10 in tRNA is catalyzed by a THUMP domain-containing, S-adenosylmethionine-dependent methyltransferase, conserved in Archaea and Eukaryota. J Biol Chem 279:37142-52 (2004) PMID:15210688
